Organism: Clostridium botulinum (strain 657 / Type Ba4)

Member: Phosphatidylglycerol--prolipoprotein diacylglyceryl transferase, gene lgt (CLJ_B3481), UniProt C3KU54, EC 2.5.1.145
  L-cysteinyl-[prolipoprotein] + a 1,2-diacyl-sn-glycero-3-phospho-(1'-sn-glycerol) = an S-1,2-diacyl-sn-glyceryl-L-cysteinyl-[prolipoprotein] + sn-glycerol 1-phosphate + H(+) [RHEA:56712]
  Location: Cell membrane; Multi-pass membrane protein
  Function: Catalyzes the transfer of the diacylglyceryl group from phosphatidylglycerol to the sulfhydryl group of the N-terminal cysteine of a prolipoprotein, the first step in the formation of mature lipoproteins.
  Evidence for the pathway: by sequence model

Pathway: lipoprotein biosynthesis (diacylglyceryl transfer) (protein modification) in Clostridium botulinum (strain 657 / Type Ba4).
